Pathway: myo-inositol degradation into acetyl-CoA
Organism: Bacillus cytotoxicus (strain DSM 22905 / CIP 110041 / 391-98 / NVH 391-98)

Class: Polyol metabolism

Sub-pathway: acetyl-CoA from myo-inositol
Step 7 of 7: Malonate-semialdehyde dehydrogenase, gene iolA (Bcer98_1729), UniProt A7GPH3, EC 1.2.1.27
  3-oxopropanoate + NAD(+) + CoA + H2O => hydrogencarbonate + acetyl-CoA + NADH + H(+) [RHEA:76615]
  2-methyl-3-oxopropanoate + NAD(+) + CoA + H2O => propanoyl-CoA + hydrogencarbonate + NADH + H(+) [RHEA:20804]
  Evidence for the pathway: by sequence model
